Lipoprotein biosynthesis (signal peptide cleavage) in Burkholderia pseudomallei (strain K96243)

Class: Protein modification

Member: Lipoprotein signal peptidase, gene lspA (BPSL0905), UniProt Q63WI4, EC 3.4.23.36
  Release of signal peptides from bacterial membrane prolipoproteins. Hydrolyzes -Xaa-Yaa-Zaa-|-(S,diacylglyceryl)Cys-, in which Xaa is hydrophobic (preferably Leu), and Yaa (Ala or Ser) and Zaa (Gly or Ala) have small, neutral side chains.
  Location: Cell inner membrane; Multi-pass membrane protein
  Evidence for the pathway: by sequence model
